Reaction: tRNA(Ala) adenine (MNXM114733) + H(+) (MNXM1) + H2O (WATER) = tRNA(Ala) hypoxanthine (MNXM114734) + NH4(+) (MNXM729302)
Mass and charge balanced.
Compounds:
- tRNA(Ala) adenine (MNXM114733; keggC:C20459), C20H30N5O19P3*2, charge 0, SMILES [*][C@@H]1O[C@H](COP(=O)(O)O[C@H]2[C@@H](O)[C@H](N3C=NC4=C(N)N=CN=C43)O[C@@H]2COP(=O)(O)O[C@H]2[C@@H](O)[C@H]([*])O[C@@H]2COP(=O)(O)O)[C@@H](O)[C@H]1O
- H(+) (MNXM1; mnx:PROTON), H, charge 1, SMILES [H+]
- H2O (WATER; mnx:WATER), H2O, charge 0, SMILES [H]O[H]
- tRNA(Ala) hypoxanthine (MNXM114734; keggC:C20458), C20H29N4O20P3*2, charge 0, SMILES [*][C@@H]1O[C@H](COP(=O)(O)O[C@H]2[C@@H](O)[C@H](N3C=NC4=C3N=CNC4=O)O[C@@H]2COP(=O)(O)O[C@H]2[C@@H](O)[C@H]([*])O[C@@H]2COP(=O)(O)O)[C@@H](O)[C@H]1O
- NH4(+) (MNXM729302; chebi:28938), H4N, charge 1, SMILES [H][N+]([H])([H])[H]

The same reaction in each source database:
- KEGG: tRNA(Ala) adenine + H2O <=> tRNA(Ala) hypoxanthine + Ammonia

Names: tRNA(Ala)-adenine37 aminohydrolase; tRNA(Ala)(adenine(37)) deaminase
EC numbers: 3.5.4.34 (tRNA(Ala)(adenine(37)) deaminase)
Source identifiers: KEGG R10231
MetaNetX MNXR113590
